Pyrimidines
Electrophorus electricus, Comparative Toxicogenomics Database, MeSH D011743

Pyrimidines results in decreased activity of protein:
- ACHE (PMID 18585370)
